Hydromorphone Action Pathway
Source: PathBank, through Pathway Commons. Organism: Homo sapiens.
Genes (36): ABCC8, ALG10B, ATP1A1, ATP1A2, ATP1A3, ATP1A4, ATP1B1, ATP1B2, ATP1B3, CACNA1A, CACNA1C, CACNA1G, CACNA1H, CACNA2D2, CACNB1, CHRNA4, CHRNB2, FXYD2, GRIN1, GRIN2A, GRIN3A, KCND2, KCNE2, KCNH2, KCNIP2, KCNQ2, KCNQ3, KCNQ4, KCNQ5, ORAI1, SCN10A, SCN1B, SCN5A, SNTA1, SNTB1, SNTB2
Small molecules (3): calcium(2+); potassium(1+); sodium(1+)
Pathway Commons derived these pairs by rule from the database's reactions. Any PMIDs belong to those reactions, and may not test the pair.

Binary relations derived from the pathway's reactions:
Each of ABCC8, KCND2, KCNE2, KCNH2, KCNIP2 catalyses a step that precedes the step catalysed by ATP1A1, ATP1A2, ATP1A3, ATP1A4, ATP1B1, ATP1B2, ATP1B3, FXYD2 [PMID 2430951, 2477373, 2559024, 2838329, 8798450, 8918259 and 64 more].
ALG10B catalyses a step that precedes the step catalysed by ATP1A1, ATP1A2, ATP1A3, ATP1A4, ATP1B1, ATP1B2, ATP1B3, FXYD2.
Each of ATP1A1, ATP1A2, ATP1A3, ATP1A4, ATP1B1, ATP1B2, ATP1B3, FXYD2 catalyses a step that precedes the step catalysed by CHRNA4, CHRNB2, SCN10A, SCN1B, SCN5A [PMID 1309946, 1325650, 2430951, 2477373, 2559024, 2838329 and 51 more]; SNTA1, SNTB1, SNTB2.
Each of CHRNA4, CHRNB2 catalyses a step that precedes the step catalysed by ATP1A1, ATP1A2, ATP1A3, ATP1A4, ATP1B1, ATP1B2, ATP1B3, FXYD2 [PMID 1309946, 1325650, 2430951, 2477373, 2559024, 2838329 and 51 more].
Each of ABCC8, KCND2, KCNE2, KCNH2, KCNIP2 controls transport of the chemical potassium(1+) [PMID 9023774, 9230439, 9452476, 9831708, 10025409, 10219239 and 51 more].
ALG10B controls transport of the chemical potassium(1+).
Each of CACNA1A, CACNB1, GRIN1, GRIN2A, ORAI1 controls transport of the chemical calcium(2+) [PMID 1309948, 2457808, 2844759, 5961668, 6218823, 8107964 and 49 more].
Each of CACNA1C, CACNA2D2 controls transport of the chemical calcium(2+) [PMID 1309948, 2457808, 2844759, 5961668, 6218823, 7641683 and 63 more].
Each of CACNA1G, CACNA1H, GRIN3A, KCNQ2, KCNQ3, KCNQ4, KCNQ5 controls transport of the chemical calcium(2+).
Each of CHRNA4, CHRNB2 controls transport of the chemical sodium(1+) [PMID 1309946, 1325650, 7720699, 8626462, 8987816, 9037075 and 38 more]; potassium(1+); calcium(2+) [PMID 1309948, 2457808, 2844759, 5961668, 6218823, 8107964 and 49 more].
Each of SCN10A, SCN1B, SCN5A controls transport of the chemical sodium(1+) [PMID 1309946, 1325650, 7720699, 8626462, 8987816, 9037075 and 38 more].
Each of SNTA1, SNTB1, SNTB2 controls transport of the chemical sodium(1+).
Found in complexes with one another: ATP1A1, ATP1A2, ATP1A3, ATP1A4, ATP1B1, ATP1B2, ATP1B3, FXYD2 [PMID 14681455, 18075585, 19542013, 21228272, 25772291, 35803952 and 1 more].
Found in complexes with one another: CACNA1A, CACNA2D2, CACNB1.
Found in complexes with one another: GRIN1, GRIN2A, GRIN3A [PMID 14681455, 18184566, 19793963, 22246434, 24386575, 25556790 and 1 more].
Found in complexes with one another: CHRNA4, CHRNB2 [PMID 12202488].
Found in complexes with one another: KCND2, KCNIP2 [PMID 11747815, 14681455].
Found in complexes with one another: SCN10A, SCN1B.